Pathway figure: TGFB signaling pathway and miRNAs in pancreatic cancer
Paper: Using microRNAs Networks to Understand Pancreatic Cancer—A Literature Review. Oskar Przybyszewski, et al. Biomedicines. 2024 Aug;12(8). PMC11351910, F6
Candidate Homo sapiens genes, from OCR of the figure and alias matching: SMURF2, SMAD4, SMAD2

Caption: TGF-β signaling pathway and miRNAs in pancreatic cancer. The figure was partly generated using Servier Medical Art, provided by Servier, licensed under a Creative Commons Attribution 3.0 unported license
